Organism: Homo sapiens
Category: Metabolite Pathway / Drug Action

## Description
Aprotinin is an inhibitor that is used to prevent blood loss during cardiopulmonary bypass surgery. It slows the breakdown of fibrin clots to reduce bleeding by inhibiting the proteins plasminogen and kallikrein. The drug is slowly metabolized by lysosomal enzymes and is eliminated through the urine over 48 hours. The drug was withdrawn worldwide due to the enhanced risks associated with its use leading to various complications and in some cases death.

## Proteins
Coagulation factor VII (F7, P08709); Tissue factor (F3, P13726); Coagulation factor IX (F9, P00740); Prothrombin (F2, P00734); Coagulation factor VIII (F8, P00451); Coagulation factor V (F5, P12259); Coagulation factor X (F10, P00742); Plasminogen (PLG, P00747)

## Compounds and other labels in the diagram
Calcium

## References
PMID 7543841, PMID 15239552, PMID 35766393, PMID 6688357, PMID 2990550, PMID 14702039, PMID 2318848, PMID 3030813, PMID 14574404, PMID 6959130, PMID 6687940, PMID 6329734

Pathway: Aprotinin Plasminogen Antifibrinolytic Action Pathway (SMP0126443, PW128041)